Reactions of EC class 1.17.1 outside named pathways (BKMS-react)

1. an aromatic aldehyde + O2 + H2O = an aromatic carboxylate + H2O2
   enzyme: xanthine dehydrogenase (EC 1.17.1.4)
   note: general reaction; natural substrates
   ids: KEGG R01489; MetaCyc ARYL-ALDEHYDE-OXIDASE-RXN,RXN-8088; SABIO-RK 10322; BRENDA BR29432,BS189331
2. 2 formate + NAD+ + 2 oxidized ferredoxin [iron-sulfur] cluster = 2 CO2 + NADH + H+ + 2 reduced ferredoxin [iron-sulfur] cluster
   enzyme: formate dehydrogenase (NAD+, ferredoxin) (EC 1.17.1.11)
   note: natural substrates, generic, protein
   ids: MetaCyc RXN-16835; BRENDA BR51442
3. 2 formate + NADP+ + 2 oxidized ferredoxin [iron-sulfur] cluster = 2 CO2 + NADPH + H+ + 2 reduced ferredoxin [iron-sulfur] cluster
   enzyme:  (EC 1.17.1.M4)
   note: natural substrates, generic, protein
   ids: MetaCyc RXN-21796; BRENDA BR51551
4. H2 + NADP+ + 2 oxidized ferredoxin [iron-sulfur] cluster = NADPH + 3 H+ + 2 reduced ferredoxin [iron-sulfur] cluster
   enzyme:  (EC 1.17.1.M4)
   note: natural substrates, generic, protein
   ids: MetaCyc RXN-21795; BRENDA BS433800
5. 2,3-dihydrodipicolinate + NADPH = 2,3,4,5-tetrahydrodipicolinate + NADP+
   enzyme: 4-hydroxy-tetrahydrodipicolinate reductase (EC 1.17.1.8)
   note: natural substrates
   ids: SABIO-RK 3915; BRENDA BS258380
6. hypoxanthine + NADP+ + H2O = xanthine + NADPH
   enzyme: xanthine dehydrogenase (EC 1.17.1.4)
   note: natural substrates
   ids: SABIO-RK 6745; BRENDA BS359322
7. Adenine + NAD+ + H2O <=> 8-Hydroxyadenine + NADH + H+
   enzyme: xanthine dehydrogenase (EC 1.17.1.4)
   note: natural substrates
   ids: 
8. 8-Hydroxyadenine + NAD+ + H2O <=> 2,8-Dihydroxyadenine + NADH + H+
   enzyme: xanthine dehydrogenase (EC 1.17.1.4)
   note: natural substrates
   ids: 
9. 1-deoxy-D-xylulose 5-phosphate = D-ribulose 5-phosphate
   enzyme:  (EC 1.17.1)
   note: This reaction is hypothetical and has not been proven biochemcially |CITS: [25326299]|.; natural substrates
   ids: MetaCyc RXN0-7141
10. formate + benzyl viologen = CO2 + reduced benzyl viologen
   enzyme: formate dehydrogenase (EC 1.17.1.9)
   note: natural substrates, generic
   ids: BRENDA BS189133
11. hypoxanthine + urate = xanthine + 6,8-dihydroxypurine
   enzyme: xanthine dehydrogenase (EC 1.17.1.4)
   note: natural substrates
   ids: BRENDA BS359311
12. xanthine + NAD+ + O2 + H2O + H+ = urate + NADH + H2O2
   enzyme: xanthine dehydrogenase (EC 1.17.1.4)
   note: natural substrates
   ids: BRENDA BS359306
13. formate + 2 NAD+ + 2 oxidized ferredoxin iron-sulfur cluster = CO2 + 2 NADH + 2 reduced ferredoxin iron-sulfur cluster
   enzyme: formate dehydrogenase (NAD+, ferredoxin) (EC 1.17.1.11)
   note: natural substrates, generic
   ids: BRENDA BS430995
14. 3 purine + 3 NAD+ + 3 H2O = hypoxanthine + 8-hydroxypurine + 2-hydroxypurine + 3 NADH + 3 H+
   enzyme: xanthine dehydrogenase (EC 1.17.1.4)
   note: natural substrates
   ids: BRENDA BS359320
15. hypoxanthine + NAD+ + H+ + O2- + H2O = xanthine + NADH + H2O2
   enzyme: xanthine dehydrogenase (EC 1.17.1.4)
   note: natural substrates
   ids: BRENDA BS359305
16. hypoxanthine + 2 NAD+ + 2 H2O = urate + 2 NADH + 2 H+
   enzyme: xanthine dehydrogenase (EC 1.17.1.4)
   note: natural substrates
   ids: BRENDA BS415655
17. xanthopterin + NAD+ + H2O = leucopterin + NADH
   enzyme: xanthine dehydrogenase (EC 1.17.1.4)
   note: natural substrates
   ids: BRENDA BS359309
18. nicotinate + H2O + NAD+ = 6-hydroxynicotinate + NADH + H+
   enzyme: nicotinate dehydrogenase (EC 1.17.1.5)
   note: natural substrates
   ids: BRENDA BS442495
19. 2 2-hydroxypurine + 2 NAD+ + 2 H2O = xanthine + 2,8-dihydroxypurine + 2 NADH + 2 H+
   enzyme: xanthine dehydrogenase (EC 1.17.1.4)
   note: natural substrates
   ids: BRENDA BS359313
20. xanthine + O2 + H2O = urate + O2- + 2 H+
   enzyme: xanthine dehydrogenase (EC 1.17.1.4)
   note: natural substrates
   ids: BRENDA BS359307
21. 3-cyanopyridine + H2O + NADP+ = 6-hydroxy-3-cyanopyridine + NADPH + H+
   enzyme: nicotinate dehydrogenase (EC 1.17.1.5)
   note: natural substrates
   ids: BRENDA BS415561
22. NADPH + O2 = NADP+ + O2-
   enzyme: xanthine dehydrogenase (EC 1.17.1.4)
   note: natural substrates
   ids: BRENDA BS189442
23. xanthine + NADP+ + H2O = urate + NADPH
   enzyme: xanthine dehydrogenase (EC 1.17.1.4)
   note: natural substrates
   ids: BRENDA BS359323
24. 4beta-(S-cysteinyl)-epicatechin + NADPH + H+ = epicatechin + cysteine + NADP+
   enzyme: leucoanthocyanidin reductase (EC 1.17.1.3)
   note: natural substrates
   ids: BRENDA BS442214
25. nicotinate + H2O + electron acceptor = 6-hydroxynicotinate + reduced electron acceptor
   enzyme: nicotinate dehydrogenase (EC 1.17.1.5)
   note: natural substrates, generic
   ids: BRENDA BS359203